VDR: pathway-derived functional interactions
Reactome functional interaction network. Organism: Homo sapiens.

VDR acts on [catalysis] CYP24A1.
VDR is acted on by [activation] CREBBP, EP300, NCOA1.
VDR is acted on by [catalysis] PIAS4.
VDR is functionally linked, without direction, to [same complex, shared input] MED1, NCOR1, NCOR2, RARA, RARB, RARG, RXRA, RXRB, RXRG, SMAD3, SMAD4.
VDR is functionally linked, without direction, to [shared input] SUMO2, UBE2I.